tetrahydrogestrinone
Homo sapiens, Comparative Toxicogenomics Database, MeSH C479553

Tetrahydrogestrinone results in increased expression of mRNA:
- CYP1A1 (PMID 22664790)

Interactions in context:
- tetrahydrogestrinone results in increased expression of and results in increased activity of CYP1A1 protein (PMID 22664790)
